Regulated entity: PIK3AP1
Type: protein
Organism: Homo sapiens
Identifier: Q6ZUJ8
Protein name: Phosphoinositide 3-kinase adapter protein 1

Curated causal relations that act on it:
1. ZNF804A (Zinc finger protein 804A) increases the expression of PIK3AP1 by transcriptional regulation.
  Evidence (PMID 23434502; Homo sapiens, HEK-293 cell): ZNF804A has been implicated in susceptibility to schizophrenia by several genome-wide association studies (GWAS), follow-up association studies and meta-analyses. ZNF804A was identified as a schizophrenia-associated gene by GWAS and was predicted to play a role in DNA binding and transcription To identify the genes that are affected by ZNF804A, we manipulated the expression of the ZNF804A protein in HEK293 human embryonic kidney cell lines and performed a cDNA microarray analysis followed by qPCR. We found that ZNF804A-overexpression up-regulated four genes (ANKRD1, INHBE, PIK3AP1, and DDIT3) and down-regulated three genes (CLIC2, MGAM, and BIRC3).